SynGO synapse annotation of Slc18a3
GO-CAM causal activity model. Organism: Rattus norvegicus.
Rationale: Injection of rat VAChT cDNA or synthetic mRNA into blastomeres of Xenopus embryos causes an overexpression of VAChT at the developing neuromuscular synapse, which is known to exhibit incomplete ACh filling of synaptic vesicles at this immature stage. Overexpression of VAChT in the presynaptic neurons causes an increase in the amplitude and frequency of spontaneous (action-potential independent) miniature excitatory postsynaptic currents measured by whole cell patch-clamp electrophysiology in postsynaptic muscle cells (Fig. 2). These findings indicate that VAChT regulates the neurotransmitter filling state of synaptic vesicles.. Experimental description: Rat VAChT cDNA or synthetic mRNA prepared from the cDNA was injected into one of the early blastomeres of Xenopus embryos at the 2-cell stage...
Gene products: Slc18a3

Annotated activities:
1. activity of Slc18a3 [PMID 9182805]
   part of: neurotransmitter loading into synaptic vesicle (occurs in neuromuscular junction) [PMID 9182805]